L-arginine degradation VI (arginase 2 pathway)

Organism: Arabidopsis thaliana
Source: AraCyc PMN 17

Reactions in order:
1. H2O + L-arginine <=> urea + L-ornithine (EC 3.5.3.1; ARGINASE-RXN)
   enzyme: arginase, encoded by ARGAH2 (AT4G08870); located in chloroplast; evidence: PMID 28716421. Note: Arabidopsis genome has two copies of arginase, ARGAH1 and ARGAH2. Co-transformation of ARGAH1 or ARGAH2 with the Arabidopsis arginine decarboxylase ACD2 was able to complement a yeast putrescine mutant. Further more, agmatinase activity at low substrate concentration was detected in ARGAH2 in an in vitro enzyme assay. Both ARGAH2 and ACD2 were shown to locate in the chloroplast. The two genes were co-expressed under stress conditions such as drought, oxidative stress, wounding, and methyl jasmonate treatments.
   enzyme: arginase, encoded by ARGAH1 (AT4G08900); evidence: PMID 7770544. Note: A Arabidopsis thaliana cDNA clone was recovered by complementation of an arginase deficient yeast mutant. The isolates of the complemented mutant produced urea in the presence of L-arginine, indicating that the ariginase was present. This enzyme catalyzes the conversion of arginine to ornithine and it occurs as a single copy in the Arabidopsis thaliana genome [PMID 7770544].
2. L-ornithine + 2-oxoglutarate <=> L-glutamate + L-glutamate 5-semialdehyde (EC 2.6.1.13; ORNITHINE-GLU-AMINOTRANSFERASE-RXN)
   no enzyme is linked to this step in the database
3. L-glutamate 5-semialdehyde <=> H+ + H2O + (S)-1-pyrroline-5-carboxylate (SPONTPRO-RXN; spontaneous)
4. (S)-1-pyrroline-5-carboxylate + NAD(P)H + 2 H+ => L-proline + NAD(P)+ (EC 1.5.1.2; PYRROLINECARBREDUCT-RXN)
   enzyme: pyrroline-5-carboxylate reductase, encoded by P5C1 (AT5G14800); evidence: PMID 8022935. Note: The Arabidopsis P5C1 gene was expressed in an E. coli Pro auxotroph, ATCC No. 33475, that lacks a functional P5C reductase. It was shown to complement this strain and therefore encodes a functional pyrroline-5-carboxylate (P5C) reductase [PMID 8022935].

Genes (4): ARGAH2, ARGAH1, P5CR, DELTA-OAT

Identifier: ARG-PRO-PWY
Pathway class: L-arginine Degradation
References: PMID 10787060, 9576796, 8022935, 8759304, 14263163, 6997271, 7009582, 10648527

Summary:
Supporting evidence for this pathway in Arabidopsis thaliana col: Enzyme(s) that catalyzes one or more of the key reactions in this pathway were predicted in Arabidopsis thaliana col. Summary from MetaCyc: General Background Arginase-mediated L-arginine degradation is widely distributed in the biosphere and is found in all primary kingdoms [PMID 8759304]. The first step in this process, catalyzed by the enzyme arginase, is the hydrolysis of L-arginine to form L-ornithine and urea. There are many variations of the arginase pathway, since the fate of the products of the arginase reaction may be different in different organisms. Variants of arginase-based L-arginine-degradation pathways include L-arginine degradation I (arginase pathway), L-arginine degradation VI (arginase 2 pathway), and L-arginine degradation VII (arginase 3 pathway). About This Pathway The preferred nitrogen sources of Saccharomyces cerevisiae are ammonia, L-asparagine, and L-glutamine. However, if these sources are not available, Saccharomyces cerevisiae is able to utilize arginine as its sole nitrogen source. Earlier work has established that Saccharomyces cerevisiae converts L-arginine via L-ornithine to L-glutamate 5-semialdehyde, which undergoes a spontaneous cyclization reaction, forming (S)-1-pyrroline-5-carboxylate (P5C). This sequence of reactions is identical to the "classical" arginase pathway (see L-arginine degradation I (arginase pathway)) [PMID 14263163]. However, while in the "classical" pathway P5C is coverted to L-glutamate, it was shown that in Saccharomyces cerevisiae it is converted to L-proline by the enzyme P5C reductase [PMID 6997271]. The L-proline that is formed is then catabolized to L-glutamate by the normal L-proline degradation pathway (see L-proline degradation I). Since P5C is also an intermediate in the L-proline degradation pathway, it occurs twice in the path from L-arginine to L-glutamate. Thus P5C can be converted to either L-glutamate (by the enzyme L-glutamate γ-semialdehyde dehydrogenase) or to L-proline by P5C reductase [PMID 6997271]. Futile cycling between L-proline and P5C is prevented by subcellular compartmentalization - while L-glutamate γ-semialdehyde dehydrogenase is a mitochondrial enzyme, P5C reductase is located in the cytoplasm [PMID 7009582]. The first two enzyme in this pathway, arginase and ornithine aminotransferase, are inducible by L-arginine. pyrroline-5-carboxylate reductase is constitutive, and the last two enzymes (proline dehydrogenase and L-glutamate γ-semialdehyde dehydrogenase) are inducible by L-proline. There has also been a report that the cyanobacterium Synechocystis sp. PCC 6803 utilizes the same pathway, catabolizing L-arginine into L-proline, which is eventually converted to L-glutamate [PMID 10648527]. The authors suggest that the bacteria utilize this pathway as part of the process of conversion of the cyanobacterial storage compound cyanophycin (multi-L-arginyl-poly-L-aspartate) into L-glutamine, a preferred nitrogen source.
